A compound

[Reactions]
- this compound + H2O <=> Carboxylate + D-Amino acid (R02192, EC 3.5.1.81)

Name of this compound: N-Acyl-D-amino acid
KEGG compound C06378
